A human disease entry

[Genes]
CACNA1F (calcium voltage-gated channel subunit alpha1 F)

[Pathways]
Calcium signaling pathway (hsa04020)

[Networks]
Calcium signaling (nt06528)

This disease is Aland Island eye disease.
KEGG disease H00690
Also called: Forsius-Eriksson syndrome
Category: Nervous system disease

Aland Island eye disease (AIED) is an X-linked form of ocular hypopigmentation. Affected males demonstrate nystagmus, decreased visual acuity, myopia, astigmatism, achromatopsia, and fundus hypopigmentation.

[Classification]
Human diseases in ICD-11 classification > 09 Diseases of the visual system > Disorders of the eyeball posterior segment > Disorders of the retina > 9B7Y  Other specified disorders of the retina
Pathway-based classification of diseases > Signal transduction > nt06528  Calcium signaling

[Cross-references]
ICD-11: 9B7Y
MeSH: C562664
OMIM: 300600

[References]
Hawksworth NR et al. Aland island eye disease: clinical and electrophysiological studies of a Welsh family. Br J Ophthalmol 79:424-30 (1995) PMID:7612552
Pillers DA et al. Deletion mapping of Aland Island eye disease to Xp21 between DXS67 (B24) and Duchenne muscular dystrophy. Am J Hum Genet 47:795-801 (1990) PMID:2220819
Weleber RG et al. Aland Island eye disease (Forsius-Eriksson syndrome) associated with contiguous deletion syndrome at Xp21. Similarity to incomplete congenital stationary night blindness. Arch Ophthalmol 107:1170-9 (1989) PMID:2667510
Jalkanen R et al. A novel CACNA1F gene mutation causes Aland Island eye disease. Invest Ophthalmol Vis Sci 48:2498-502 (2007) doi:10.1167/iovs.06-1103
